Caption: Evolutionary pathways for the acquisition of BADH activity by plant ALDH10 enzymes. Possible nucleotide changes in the pathway from the isoenzymes containing Ile at position 441 (SoBADH numbering) to those containing Ala (A) or Cys (B) at this position. The frequency of the observed codons for monocots (M; 30 sequences), and eudicots (E; 82 sequences) is given. Experimentally observed codons and amino acids are underlined.
Paper: Exploring the evolutionary route of the acquisition of betaine aldehyde dehydrogenase activity by plant ALDH10 enzymes: implications for the synthesis of the osmoprotectant glycine betaine. Rosario A Muñoz-Clares, et al. BMC Plant Biol. 2014;14:149-149. PMC4046141, F2
Pathway figure: Evolutionary pathways for the acquisition of BADH activity by plant ALDH10 enzymes
